MNXR157373: Fatty Acid Beta Oxidation (C18:3->C16:3), Mitochondrial

Reaction: NADH + acetyl-CoA + FADH2 + 3 H(+) + (7Z,10Z,13Z)-hexadecatrienoyl-CoA = (9Z,12Z,15Z)-octadecatrienoyl-CoA + FAD + CoA + NAD(+) + H2O
Mass and charge balanced.
Compounds:
- NADH (MNXM10; chebi:57945), C21H27N7O14P2, charge -2, SMILES NC(=O)C1=CN([C@@H]2O[C@H](COP(=O)([O-])OP(=O)([O-])OC[C@H]3O[C@@H](N4C=NC5=C4N=CN=C5N)[C@H](O)[C@@H]3O)[C@@H](O)[C@H]2O)C=CC1
- acetyl-CoA (MNXM1104266; chebi:57288), C23H34N7O17P3S, charge -4, SMILES CC(=O)SCCNC(=O)CCNC(=O)[C@H](O)C(C)(C)COP(=O)([O-])OP(=O)([O-])OC[C@H]1O[C@@H](N2C=NC3=C2N=CN=C3N)[C@H](O)[C@@H]1OP(=O)([O-])[O-]
- FADH2 (MNXM1105762; chebi:58307), C27H33N9O15P2, charge -2, SMILES CC1=CC2=C(C=C1C)N(C[C@H](O)[C@H](O)[C@H](O)COP(=O)([O-])OP(=O)([O-])OC[C@H]1O[C@@H](N3C=NC4=C3N=CN=C4N)[C@H](O)[C@@H]1O)C1=C(N2)C(=O)NC(=O)N1
- H(+) (MNXM1; mnx:PROTON), H, charge 1, SMILES [H+]
- (7Z,10Z,13Z)-hexadecatrienoyl-CoA (MNXM744733; chebi:177091), C37H56N7O17P3S, charge -4, SMILES CC/C=C\C/C=C\C/C=C\CCCCCC(=O)SCCNC(=O)CCNC(=O)[C@H](O)C(C)(C)COP(=O)([O-])OP(=O)([O-])OC[C@H]1O[C@@H](N2C=NC3=C2N=CN=C3N)[C@H](O)[C@@H]1OP(=O)([O-])[O-]
- (9Z,12Z,15Z)-octadecatrienoyl-CoA (MNXM1104785; chebi:74034), C39H60N7O17P3S, charge -4, SMILES CC/C=C\C/C=C\C/C=C\CCCCCCCC(=O)SCCNC(=O)CCNC(=O)[C@H](O)C(C)(C)COP(=O)([O-])OP(=O)([O-])OC[C@H]1O[C@@H](N2C=NC3=C2N=CN=C3N)[C@H](O)[C@@H]1OP(=O)([O-])[O-]
- FAD (MNXM1364149; chebi:57692), C27H33N9O15P2, charge 0, SMILES CC1=CC2=C(C=C1C)N(C[C@H](O)[C@H](O)[C@H](O)COP(=O)(O)OP(=O)(O)OC[C@H]1O[C@@H](N3C=NC4=C3N=CN=C4N)[C@H](O)[C@@H]1O)C1=NC(=O)NC(=O)C1=N2
- CoA (MNXM727276; chebi:57287), C21H32N7O16P3S, charge -4, SMILES CC(C)(COP(=O)([O-])OP(=O)([O-])OC[C@H]1O[C@@H](N2C=NC3=C2N=CN=C3N)[C@H](O)[C@@H]1OP(=O)([O-])[O-])[C@@H](O)C(=O)NCCC(=O)NCCS
- NAD(+) (MNXM8; chebi:57540), C21H26N7O14P2, charge -1, SMILES NC(=O)C1=CC=C[N+]([C@@H]2O[C@H](COP(=O)([O-])OP(=O)([O-])OC[C@H]3O[C@@H](N4C=NC5=C4N=CN=C5N)[C@H](O)[C@@H]3O)[C@@H](O)[C@H]2O)=C1
- H2O (WATER; mnx:WATER), H2O, charge 0, SMILES [H]O[H]

The same reaction in each source database:
- BiGG FAOXC183C163m (Fatty Acid Beta Oxidation (C18:3->C16:3), Mitochondrial): Acetyl-CoA + Flavin adenine dinucleotide reduced + H+ + Nicotinamide adenine dinucleotide - reduced + 7,10,13-Hexadecatrienoyl Coenzyme A = Coenzyme A + Flavin adenine dinucleotide oxidized + H2O H2O + Nicotinamide adenine dinucleotide + Alpha-Linolenoyl-CoA
